A compound

Properties:
- Formula: C10H10O3
- Exact mass: 178.0630
- Mol weight: 178.18

Reactions:
- this compound + CoA + NADP+ <=> Feruloyl-CoA + NADPH + H+ (R02193, EC 1.2.1.44)
- Coniferyl alcohol + NADP+ <=> this compound + NADPH + H+ (R02593, EC 1.1.1.194, 1.1.1.195)
- this compound + H2O + NAD+ <=> Ferulate + NADH + H+ (R05700, EC 1.2.1.68)
- this compound + H2O + NADP+ <=> Ferulate + NADPH + H+ (R05701, EC 1.2.1.68)
- this compound + NADPH + H+ + Oxygen <=> 5-Hydroxyconiferaldehyde + NADP+ + H2O (R06572, EC 1.14.13.-)
- Caffeic aldehyde + S-Adenosyl-L-methionine <=> this compound + S-Adenosyl-L-homocysteine (R06574, EC 2.1.1.68)

Pathways:
- Phenylpropanoid biosynthesis (map00940)
- Biosynthesis of phenylpropanoids (map01061)
- Metabolic pathways (map01100)
- Biosynthesis of secondary metabolites (map01110)

Modules:
- Monolignol biosynthesis, phenylalanine/tyrosine => monolignol (M00039)

Classification:
- Phytochemical compounds > Phenylpropanoids > Monolignols > Coniferyl alcohol derivatives

Name of this compound: Coniferyl aldehyde
KEGG compound C02666
Also called: Coniferaldehyde; 4-Hydroxy-3-methoxycinnamaldehyde; Ferulaldehyde

Cross-references:
- CAS: 458-36-6
- PubChem: 5637
- ChEBI: 16547
- KNApSAcK: C00002728 C00035949
- PDB-CCD: CIY[PDBj]
- J-GLOBAL: J196.170E
